MNXR158073: HBD2

Reaction: Polypeptide (MNXM1094016) [side 1] + 566 H2O (WATER) [side 1] = 64 L-alanine (MNXM1105732) [side 2] + 74 L-leucine (MNXM1106761) [side 2] + 38 L-histidine (MNXM1107769) [side 2] + 20 L-asparagine (MNXM1107821) [side 2] + 26 L-proline (MNXM114) [side 2] + 46 L-lysine (MNXM1364268) [side 2] + 30 L-aspartate (MNXM1364497) [side 2] + 30 L-threonine (MNXM142) [side 2] + 62 L-valine (MNXM199) [side 2] + 44 glycine (MNXM29) [side 2] + 14 L-glutamine (MNXM37) [side 2] + 32 L-serine (MNXM737787) [side 2] + 6 L-cysteine (MNXM738068) [side 2] + 4 L-methionine (MNXM738804) [side 2] + 10 L-arginine (MNXM739527) [side 2] + 24 L-glutamate (MNXM741173) [side 2] + 6 L-tryptophan (MNXM741553) [side 2] + 30 L-phenylalanine (MNXM741664) [side 2] + 12 L-tyrosine (MNXM76) [side 2]
Not balanced or not checked. Transport between compartments.
Compounds:
- Polypeptide (MNXM1094016; biggM:polypep)
- H2O (WATER; mnx:WATER), H2O, charge 0, SMILES [H]O[H]
- L-alanine (MNXM1105732; chebi:57972), C3H7NO2, charge 0, SMILES C[C@H]([NH3+])C(=O)[O-]
- L-leucine (MNXM1106761; chebi:57427), C6H13NO2, charge 0, SMILES CC(C)C[C@H]([NH3+])C(=O)[O-]
- L-histidine (MNXM1107769; chebi:57595), C6H9N3O2, charge 0, SMILES [NH3+][C@@H](CC1=CNC=N1)C(=O)[O-]
- L-asparagine (MNXM1107821; chebi:58048), C4H8N2O3, charge 0, SMILES NC(=O)C[C@H]([NH3+])C(=O)[O-]
- L-proline (MNXM114; chebi:60039), C5H9NO2, charge 0, SMILES O=C([O-])[C@@H]1CCC[NH2+]1
- L-lysine (MNXM1364268; chebi:32551), C6H15N2O2, charge 1, SMILES [NH3+]CCCC[C@H]([NH3+])C(=O)[O-]
- L-aspartate (MNXM1364497; chebi:29991), C4H6NO4, charge -1, SMILES [NH3+][C@@H](CC(=O)[O-])C(=O)[O-]
- L-threonine (MNXM142; chebi:57926), C4H9NO3, charge 0, SMILES C[C@@H](O)[C@H]([NH3+])C(=O)[O-]
- L-valine (MNXM199; chebi:57762), C5H11NO2, charge 0, SMILES CC(C)[C@H]([NH3+])C(=O)[O-]
- glycine (MNXM29; chebi:57305), C2H5NO2, charge 0, SMILES [NH3+]CC(=O)[O-]
- L-glutamine (MNXM37; chebi:58359), C5H10N2O3, charge 0, SMILES NC(=O)CC[C@H]([NH3+])C(=O)[O-]
- L-serine (MNXM737787; chebi:33384), C3H7NO3, charge 0, SMILES [NH3+][C@@H](CO)C(=O)[O-]
- L-cysteine (MNXM738068; chebi:35235), C3H7NO2S, charge 0, SMILES [NH3+][C@@H](CS)C(=O)[O-]
- L-methionine (MNXM738804; chebi:57844), C5H11NO2S, charge 0, SMILES CSCC[C@H]([NH3+])C(=O)[O-]
- L-arginine (MNXM739527; chebi:32682), C6H15N4O2, charge 1, SMILES NC(=[NH2+])NCCC[C@H]([NH3+])C(=O)[O-]
- L-glutamate (MNXM741173; chebi:29985), C5H8NO4, charge -1, SMILES [NH3+][C@@H](CCC(=O)[O-])C(=O)[O-]
- L-tryptophan (MNXM741553; chebi:57912), C11H12N2O2, charge 0, SMILES [NH3+][C@@H](CC1=CNC2=C1C=CC=C2)C(=O)[O-]
- L-phenylalanine (MNXM741664; chebi:58095), C9H11NO2, charge 0, SMILES [NH3+][C@@H](CC1=CC=CC=C1)C(=O)[O-]
- L-tyrosine (MNXM76; chebi:58315), C9H11NO3, charge 0, SMILES [NH3+][C@@H](CC1=CC=C(O)C=C1)C(=O)[O-]

The same reaction in each source database:
- BiGG HBD2_3 (HBD2): 64 L-Alanine [cytosol] + 10 L-Arginine [cytosol] + 20 L-Asparagine [cytosol] + 30 L-Aspartate [cytosol] + 6 L-Cysteine [cytosol] + 14 L-Glutamine [cytosol] + 24 L-Glutamate [cytosol] + 44 Glycine [cytosol] + 38 L-Histidine [cytosol] + 74 L-Leucine [cytosol] + 46 L-Lysine [cytosol] + 4 L-Methionine [cytosol] + 30 L-Phenylalanine [cytosol] + 26 L-Proline [cytosol] + 32 L-Serine [cytosol] + 30 L-Threonine [cytosol] + 6 L-Tryptophan [cytosol] + 12 L-Tyrosine [cytosol] + 62 L-Valine [cytosol] = 566 H2O H2O [lysosome] + Polypeptide [lysosome]
